# Pancreatitis, Calcific
Organism: Homo sapiens
Source: DisGeNet, disease

Members (3):
- CTRC, PRSS1, SPINK1